Pathway: UMP biosynthesis via de novo pathway
Organism: Clostridium perfringens (strain 13 / Type A)

Class: Pyrimidine metabolism

Sub-pathway: (S)-dihydroorotate from bicarbonate
Step 1 of 3: Carbamoyl phosphate synthase small chain, gene carA (CPE2573), UniProt Q8XHB2, EC 6.3.5.5
  hydrogencarbonate + L-glutamine + 2 ATP + H2O = carbamoyl phosphate + L-glutamate + 2 ADP + phosphate + 2 H(+) [RHEA:18633]
  L-glutamine + H2O = L-glutamate + NH4(+) [RHEA:15889]
  Evidence for the pathway: by sequence model
Step 1 of 3: Carbamoyl phosphate synthase large chain, gene carB (CPE2572), UniProt Q8XHB3, EC 6.3.4.16, 6.3.5.5
  hydrogencarbonate + L-glutamine + 2 ATP + H2O = carbamoyl phosphate + L-glutamate + 2 ADP + phosphate + 2 H(+) [RHEA:18633]
  hydrogencarbonate + NH4(+) + 2 ATP = carbamoyl phosphate + 2 ADP + phosphate + 2 H(+) [RHEA:18029]
  Cofactors: Mg(2+), Mn(2+)
  Function: Large subunit of the glutamine-dependent carbamoyl phosphate synthetase (CPSase). CPSase catalyzes the formation of carbamoyl phosphate from the ammonia moiety of glutamine, carbonate, and phosphate donated by ATP, constituting the first step of 2 biosynthetic pathways, one leading to arginine and/or urea and the other to pyrimidine nucleotides. The large subunit (synthetase) binds the substrates ammonia (free or transferred from glutamine from the small subunit), hydrogencarbonate and ATP and carries out an ATP-coupled ligase reaction, activating hydrogencarbonate by forming carboxy phosphate which reacts with ammonia to form carbamoyl phosphate.
  Evidence for the pathway: by sequence model
Step 2 of 3: Aspartate carbamoyltransferase catalytic subunit, gene pyrB (CPE1183), UniProt Q8XL59, EC 2.1.3.2
  carbamoyl phosphate + L-aspartate = N-carbamoyl-L-aspartate + phosphate + H(+) [RHEA:20013]
  Function: Catalyzes the condensation of carbamoyl phosphate and aspartate to form carbamoyl aspartate and inorganic phosphate, the committed step in the de novo pyrimidine nucleotide biosynthesis pathway.
  Evidence for the pathway: by sequence model

Sub-pathway: orotate from (S)-dihydroorotate (NAD(+) route)
Step 1 of 1: Dihydroorotate dehydrogenase B (NAD(+)), electron transfer subunit, gene pyrK (CPE1179), UniProt Q8XL63
  Cofactors: [2Fe-2S] cluster, FAD
  Function: Responsible for channeling the electrons from the oxidation of dihydroorotate from the FMN redox center in the PyrD type B subunit to the ultimate electron acceptor NAD(+).
  Evidence for the pathway: by sequence model

Sub-pathway: UMP from orotate
Step 1 of 2: Orotate phosphoribosyltransferase, gene pyrE (CPE1177), UniProt Q8XL65, EC 2.4.2.10
  orotidine 5'-phosphate + diphosphate = orotate + 5-phospho-alpha-D-ribose 1-diphosphate [RHEA:10380]
  Cofactors: Mg(2+)
  Function: Catalyzes the transfer of a ribosyl phosphate group from 5-phosphoribose 1-diphosphate to orotate, leading to the formation of orotidine monophosphate (OMP).
  Evidence for the pathway: by sequence model
Step 2 of 2: Orotidine 5'-phosphate decarboxylase, gene pyrF (CPE1180), UniProt Q8XL62, EC 4.1.1.23
  orotidine 5'-phosphate + H(+) = UMP + CO2 [RHEA:11596]
